homoisocitrate dehydrogenase
EC 1.1.1.87
Class: Oxidoreductases > Acting on the CH-OH group of donors > With NAD+ or NADP+ as acceptor
Systematic name: (1R,2S)-1-hydroxybutane-1,2,4-tricarboxylate:NAD+ oxidoreductase (decarboxylating)
Also called: 2-hydroxy-3-carboxyadipate dehydrogenase; 3-carboxy-2-hydroxyadipate dehydrogenase; homoisocitric dehydrogenase; (-)-1-hydroxy-1,2,4-butanetricarboxylate:NAD+ oxidoreductase (decarboxylating); 3-carboxy-2-hydroxyadipate:NAD+ oxidoreductase (decarboxylating); HICDH

Reaction
* (1R,2S)-1-hydroxybutane-1,2,4-tricarboxylate + NAD+ = 2-oxoadipate + CO2 + NADH + H+

Reactions in KEGG
* Oxaloglutarate <=> 2-Oxoadipate + CO2 (R01936)
* Homoisocitrate + NAD+ <=> Oxaloglutarate + NADH + H+ (R04862)
* Homoisocitrate + NAD+ <=> 2-Oxoadipate + CO2 + NADH + H+ (R01934)

Substrates
* (1R,2S)-1-hydroxybutane-1,2,4-tricarboxylate; NAD+

Products
* 2-oxoadipate; CO2; NADH; H+

Pathways
* Lysine biosynthesis (map00300)
* Metabolic pathways (map01100)
* Biosynthesis of secondary metabolites (map01110)
* Microbial metabolism in diverse environments (map01120)

Comment
* Forms part of the lysine biosynthesis pathway in fungi [3].

Orthologs
* methanogen homoisocitrate dehydrogenase (aksF, K10978)
* homoisocitrate dehydrogenase (LYS12, K05824): budding yeast LYS12

History
* EC 1.1.1.87 created 1972 (EC 1.1.1.155 created 1976, incorporated 2004)

References
* Strassman M and Ceci LN. Enzymatic formation of alpha-ketoadipic acid from homoisocitric acid. J Biol Chem 240:4357-61 (1965) PMID:4284830
* Rowley B and Tucci AF. Homoisocitric dehydrogenase from yeast. Arch Biochem Biophys 141:499-510 (1970) PMID:4395693
* Zabriskie TM and Jackson MD. Lysine biosynthesis and metabolism in fungi. Nat Prod Rep 17:85-97 (2000) PMID:10714900
